A biosynthetic gene cluster
Organism: Streptomyces sp. TP-A0584 (NCBI taxon 314563)
Biosynthetic class: PKS, Type I; ribosomal, RiPP (RiPP type Lanthipeptide)
Locus: LC481990.1. Evidence linking the locus to the compound: Heterologous expression [doi:10.1038/s41557-020-0508-2]
Annotation: completeness complete, quality low, entry pending.

Genes, in cluster order
- orfLZ (BBK07988.1; 225 aa, + strand): hypothetical protein
- orfLY (BBK07989.1; 133 aa, + strand): cAMP Regulatory protein
- orfLX (BBK07990.1; 117 aa, + strand): hypothetical protein
- gdvC (BBK07991.1; 309 aa, - strand): acyl-ACP desaturase
- gdvD (BBK07992.1; 231 aa, + strand): protein LanD. predicted role: biosynthetic; domains Flavoprotein
- gdvACP (BBK07993.1; 96 aa, - strand): acyl carrier protein. predicted role: biosynthetic, additional; domain order PP-binding
- gdvR (BBK07994.1; 222 aa, - strand): DNA-binding response regulator. predicted role: regulatory
- gdvE (BBK07995.1; 172 aa, + strand): hypothetical protein
- gdvKC (BBK07996.1; 890 aa, + strand): protein LanKC. predicted role: biosynthetic; domains micKC, Pkinase, APH, LANC_like
- gdvA (BBK07997.1; 29 aa, + strand): structure gene
- gdvB (BBK07998.1; 29 aa, + strand): structure gene
- gdvI (BBK07999.1; 578 aa, + strand): acyl-CoA synthetase. predicted role: biosynthetic, additional; domain order AMP-binding
- gdvFB (BBK08000.1; 483 aa, + strand): 3-oxoacyl-(acyl carrier protein) synthase II. predicted role: biosynthetic, additional; domain order PKS_KS(Iterative-KS)
- gdvG (BBK08001.1; 211 aa, + strand): GNAT superfamily acyltransferase
- gdvL (BBK08002.1; 595 aa, + strand): fatty acyl-AMP ligase. predicted role: biosynthetic, additional; domain order CAL_domain
- gdvPKS (BBK08003.1; 1898 aa, + strand): type I polyketide synthetase. predicted role: biosynthetic; domain order ACP - PKS_KS(Hybrid-KS) - PKS_AT - PKS_DH - PKS_KR - PKS_PP
- gdvMT (BBK08004.1; 152 aa, + strand): methyltransferase
- gdvFG (BBK08005.1; 234 aa, + strand): 3-oxoacyl-(acyl-carrier-protein) reductase. predicted role: biosynthetic, additional; domain order PKS_KR
- gdvFI (BBK08006.1; 252 aa, + strand): enoyl-(acyl carrier protein) reductase. predicted role: biosynthetic, additional; domains adh_short_C2
- gdvT1 (BBK08007.1; 329 aa, + strand): ABC transporter. predicted role: transport
- gdvT2 (BBK08008.1; 265 aa, + strand): ABC transporter. predicted role: transport
- gdvFZ (BBK08009.1; 149 aa, + strand): dehydratase
- gdvH (BBK08010.1; 301 aa, - strand): phytanoyl-CoA dioxygenase. predicted role: biosynthetic, additional; domains PhyH
- gdvI_rename1 (BBK08011.1; 561 aa, + strand): acetolactate synthase. predicted role: biosynthetic, additional; domains TPP_enzyme_N, TPP_enzyme_C
- gdvY (BBK08012.1; 426 aa, + strand): glutamate dehydrogenase
- orfRX (BBK08013.1; 104 aa, + strand): hypothetical protein
- orfRY (BBK08014.1; 160 aa, - strand): hypothetical protein
- orfRZ (BBK08015.1; 223 aa, - strand): bacterial regulatory protein. predicted role: regulatory

References: doi:10.1038/s41557-020-0508-2

This cluster makes Goadvionin A1, Goadvionin A2, Goadvionin A3, Goadvionin B1 and 5 more (MIBiG BGC0003160).

Compounds
- Goadvionin A1: C63H110N11O17S+, 1324.7845 Da; class Lipopeptide; structure evidence: NMR [doi:10.1038/s41557-020-0508-2]; database ids npatlas:NPA032963
- Goadvionin A2: structure evidence: NMR [doi:10.1038/s41557-020-0508-2]; database ids npatlas:NPA032964
- Goadvionin A3: structure evidence: NMR [doi:10.1038/s41557-020-0508-2]; database ids npatlas:NPA032965
- Goadvionin B1: structure evidence: NMR [doi:10.1038/s41557-020-0508-2]
- Goadvionin A2: structure evidence: MS/MS [doi:10.1038/s41557-020-0508-2]
- Goadvionin B3: structure evidence: MS/MS [doi:10.1038/s41557-020-0508-2]; database ids npatlas:NPA032969
- Goadvionin B4: structure evidence: MS/MS [doi:10.1038/s41557-020-0508-2]; database ids npatlas:NPA032968
- Goadvionin A4: structure evidence: MS/MS [doi:10.1038/s41557-020-0508-2]; database ids npatlas:NPA032966
- Goadpeptin B: structure evidence: NMR [doi:10.1038/s41557-020-0508-2]; database ids npatlas:NPA032962